Pathway: (R)-pantothenate biosynthesis
Organism: Phocaeicola vulgatus (strain ATCC 8482 / DSM 1447 / JCM 5826 / CCUG 4940 / NBRC 14291 / NCTC 11154) (Bacteroides vulgatus)

Class: Cofactor biosynthesis

Sub-pathway: (R)-pantoate from 3-methyl-2-oxobutanoate
Step 1 of 2: 3-methyl-2-oxobutanoate hydroxymethyltransferase, gene panB (BVU_2746), UniProt A6L3Y2, EC 2.1.2.11
  (6R)-5,10-methylene-5,6,7,8-tetrahydrofolate + 3-methyl-2-oxobutanoate + H2O = 2-dehydropantoate + (6S)-5,6,7,8-tetrahydrofolate [RHEA:11824]
  Cofactors: Mg(2+)
  Location: Cytoplasm
  Function: Catalyzes the reversible reaction in which hydroxymethyl group from 5,10-methylenetetrahydrofolate is transferred onto alpha-ketoisovalerate to form ketopantoate.
  Evidence for the pathway: by sequence model

Sub-pathway: beta-alanine from L-aspartate
Step 1 of 1: Aspartate 1-decarboxylase, gene panD (BVU_2899), UniProt A6L4C4, EC 4.1.1.11
  L-aspartate + H(+) = beta-alanine + CO2 [RHEA:19497]
  Cofactors: pyruvate
  Location: Cytoplasm
  Function: Catalyzes the pyruvoyl-dependent decarboxylation of aspartate to produce beta-alanine.
  Evidence for the pathway: by sequence model

Sub-pathway: (R)-pantothenate from (R)-pantoate and beta-alanine
Step 1 of 1: Pantothenate synthetase, gene panC (BVU_2898), UniProt A6L4C3, EC 6.3.2.1
  (R)-pantoate + beta-alanine + ATP = (R)-pantothenate + AMP + diphosphate + H(+) [RHEA:10912]
  Location: Cytoplasm
  Function: Catalyzes the condensation of pantoate with beta-alanine in an ATP-dependent reaction via a pantoyl-adenylate intermediate.
  Evidence for the pathway: by sequence model
